Organism: Danio rerio
Source: miRTarBase
Content: experimentally tested microRNA to target interactions; genes are those of the organism named

Repressed targets with strong evidence (2):
- si:ch211-153b23.5 (si:ch211-153b23.5): Luciferase reporter assay, Microarray, qRT-PCR; PMID 26265132
- smoc1 (SPARC related modular calcium binding 1): Luciferase reporter assay, Microarray, qRT-PCR; PMID 26265132

microRNA: dre-miR-223
